# TGM4
Organism: Homo sapiens
Identifier: P49221
Protein name: Protein-glutamine gamma-glutamyltransferase 4

Regulation collected from pathway and interaction resources:
AR (Androgen receptor) regulates transcription of TGM4 [HTRIdb; PMID 20610535]
RARG (Retinoic acid receptor gamma) induces transcription of TGM4 [ExTRI, NTNU.Curated; PMID 22362749]
SP1 (Transcription factor Sp1) induces transcription of TGM4 [RegNetwork, TRED, TRRUST, DoRothEA confidence A; PMID 10580145]
SP3 (Transcription factor Sp3) induces transcription of TGM4 [RegNetwork, TRED, TRRUST, DoRothEA confidence A; PMID 10580145]

Intercellular roles and location: ecm, ecm regulator, extracellular, intracellular